(2E)-thiogeraniol (cpd38449) in ModelSEED biochemistry

formula C10H18S, charge 0; SMILES CC(C)=CCC/C(C)=C/CS; InChIKey FACAUSJJVBMWLV-JXMROGBWSA-N

Synonyms: (2E)-3,7-dimethylocta-2,6-diene-1-thiol; (E)-3,7-dimethylocta-2,6-diene-1-thiol; geranyl mercaptan; thiogeraniol

MetaCyc CPD-22373; ChEBI 143703

Formed in:
- H2O + H+ + Geranyldiphosphate + Selenophosphate + 5-methylaminomethyl-2-thiouridine(34) in tRNA <=> Phosphate + PPi + (2E)-thiogeraniol + 5-methylaminomethyl-2-selenouridine(34) in tRNA (rxn51588)
- H+ + Selenophosphate + 5-methylaminomethyl-S-(2E)-geranyl-thiouridine(34) in tRNA <=> (2E)-thiogeraniol + 5-methylaminomethyl-2-(Se-phospho)selenouridine(34) in tRNA (rxn54813)
- H+ + Selenophosphate + a 5-methylaminomethyl-2-(S-geranyl)thiouridine34 in tRNA <=> (2E)-thiogeraniol + a 5-methylaminomethyl-2-(Se-phospho)selenouridine34 in tRNA (rxn57285)
- H2O + H+ + Geranyldiphosphate + Selenophosphate + tRNA-Containing-5MeAminoMe-2-ThioU <=> Phosphate + PPi + Mnm5Se2U-containing-tRNAs + (2E)-thiogeraniol (rxn58752)
- H2O + H+ + Geranyldiphosphate + Selenophosphate + tRNA-containing-5-CarbMeAminome-2-ThioU <=> Phosphate + PPi + (2E)-thiogeraniol + a 5-carboxymethylaminomethyl-2-selenouridine34 in tRNA (rxn58962)